SBML model, repository sybila/biodivine-boolean-models: Mammalian Cell Cycle 2006

Publication: PMID 16873462

Motivation: To understand the behaviour of complex biological regulatory networks, a proper integration of molecular data into a full-fledge formal dynamical model is ultimately required. As most available data on regulatory interactions are qualitative, logical modelling offers an interesting framework to delineate the main dynamical properties of the underlying networks. Results: Transposing a generic model of the core network controlling the mammalian cell cycle into the logical framework, we compare different strategies to explore its dynamical properties. In particular, we assess the respective advantages and limits of synchronous versus asynchronous updating assumptions to delineate the asymptotical behaviour of regulatory networks. Furthermore, we propose several intermediate strategies to optimize the computation of asymptotical properties depending on available knowledge. Availability: The mammalian cell cycle model is available in a dedicated XML format (GINML) on our website, along with our logical simulation software GINsim (http://gin.univ-mrs.fr/GINsim). Higher resolution state transitions graphs are also found on this web site (Model Repository page).

Compartments: cytosol

Species
- Cdh1: symbol S_1; initial 0; levels 0-1. PC/C activator protein CDH1 (Saccharomyces cerevisiae) UniProt ID: P53197
- Rb: symbol S_2; initial 0; levels 0-1. Retinoblastoma 1 UniProt ID: P06400 Gene Name: RB1 Gene ID: 5925
- Cdc20: symbol S_3; initial 0; levels 0-1. APC/C activator protein CDC20 (Saccharomyces cerevisiae)
- p27: symbol S_4; initial 0; levels 0-1. cyclin-dependent kinase inhibitor 2B (CDKN2B) UniProt Accession ID: P42772 cyclin-dependent kinase inhibitor 1A (CDKN1A) UniProt Accession ID: Q6FI05 cyclin-dependent kinase inhibitor 1B (CDKN1B) UniProt
- UbcH10: symbol S_5; initial 0; levels 0-1. E2 ubiquitin conjugating enzyme UbcH10
- CycE: symbol S_6; initial 0; levels 0-1. cdk2/Cyclin E (in mammals)
- CycB: symbol S_7; initial 0; levels 0-1
- CycD: symbol S_8; initial 0; levels 0-1. CycD here stands for the whole cdk4/6-Cyclin D complex.
- CycA: symbol S_9; initial 0; levels 0-1. cdk2/Cyclin A
- E2F: symbol S_10; initial 0; levels 0-1

Logical rules
- Cdh1: level 1 if S_3 = 1 or S_4 = 1 and not (S_7 = 1) or not (S_4 = 1 or S_3 = 1 or S_7 = 1 or S_9 = 1); otherwise 0
   inputs: p27 (activates), Cdc20 (activates), CycB (inhibits), CycA (inhibits)
   The activity of Cdh1 requires the absence of CycB and CycA, which inhibit it by phosphorylation (Harper et al., 2002); Cdc20 further activates Cdh1. (Novak and Tyson,
- Rb: level 1 if S_4 = 1 and not (S_8 = 1 or S_7 = 1) or not (S_4 = 1 or S_8 = 1 or S_7 = 1 or S_6 = 1 or S_9 = 1); otherwise 0
   inputs: p27 (activates), CycD (inhibits), CycB (inhibits), CycE (inhibits), CycA (inhibits)
   Rb can be activated by two system conditions: when none of the cyclin's (A, B, D & E) are active, or when p27 is active and not cyclin D or cyclin B. Cyclin D and cyclin B are dominant negative regulators over the positive regulator of p27 [1].
- Cdc20: level 1 if S_7 = 1; otherwise 0
   inputs: CycB (activates)
   CycB activates Cdc20
- p27: level 1 if S_4 = 1 and not (S_9 = 1 and S_6 = 1 or S_7 = 1 or S_8 = 1) or not (S_4 = 1 or S_8 = 1 or S_7 = 1 or S_6 = 1 or S_9 = 1); otherwise 0
   inputs: p27 (activates), CycD (inhibits), CycB (inhibits), CycE (activates), CycA (inhibits)
   p27 is active in the absence of the cyclins; when p27 is already present, it blocks the action of CycE or CycA (but not both of them) by sequestration (Coqueret, 2003).
- UbcH10: level 1 if S_7 = 1 and not (S_1 = 1) or S_5 = 1 and (S_1 = 1 and (S_3 = 1 or S_7 = 1 or S_9 = 1) or not (S_1 = 1)) or S_3 = 1 and not (S_1 = 1) or S_9 = 1 and not (S_1 = 1) or not (S_3 = 1 or S_7 = 1 or S_1 = 1 or S_5 = 1 or S_9 = 1); otherwise 0
   inputs: Cdc20 (activates), CycB (activates), Cdh1 (dual effect), UbcH10 (activates), CycA (activates)
   Ubc has one negative regulator: Cdh1. This negative regulator can be overcome if Ubc is already active and one of its substrates, either Cdc20, CycA or CycB are active [1].
- CycE: level 1 if S_10 = 1 and not (S_2 = 1); otherwise 0
   inputs: Rb (inhibits), E2F (activates)
   CycE is activated by E2F and not Rb [1].
- CycB: level 1 if not (S_1 = 1 or S_3 = 1); otherwise 0
   inputs: Cdc20 (inhibits), Cdh1 (inhibits)
   CycB is active in absence of its negative regulators: Cdc20 and Cdh1 [1].
- CycD: level 1 if S_8 = 1; otherwise 0
   inputs: CycD (activates)
   CycD activates itself and is in a constant "on" state in this model [1].
- CycA: level 1 if S_10 = 1 and not (S_3 = 1 or S_2 = 1 or S_1 = 1 and S_5 = 1) or S_9 = 1 and not (S_3 = 1 or S_2 = 1 or S_1 = 1 and S_5 = 1); otherwise 0
   inputs: Rb (inhibits), E2F (activates), Cdc20 (inhibits), Cdh1 (inhibits), CycA (activates), UbcH10 (activates)
   CycA is activated by itself, CycA, or E2F in the absence of its negative inhibitors. CycA's negative inhibitors are dominant over all positive regulators and are Cdc20, Rb, and a complex formed by Cdh1 and Ubc [1].
- E2F: level 1 if S_4 = 1 and not (S_2 = 1 or S_7 = 1) or not (S_2 = 1 or S_4 = 1 or S_7 = 1 or S_9 = 1); otherwise 0
   inputs: Rb (inhibits), p27 (activates), CycB (inhibits), CycA (inhibits)
   Rb, CycA and CycB are all negative regulators. p27 is a positive regulator and is dominant over CycA [1].